Pathway: glycogen biosynthesis
Organism: Alkaliphilus metalliredigens (strain QYMF)

Class: Glycan biosynthesis

Member: Glycogen synthase, gene glgA (Amet_2946), UniProt A6TSC8, EC 2.4.1.21
  [(1->4)-alpha-D-glucosyl](n) + ADP-alpha-D-glucose = [(1->4)-alpha-D-glucosyl](n+1) + ADP + H(+) [RHEA:18189]
  Function: Synthesizes alpha-1,4-glucan chains using ADP-glucose.
  Evidence for the pathway: by sequence model
